Citrate cycle ( Citrate cycle )
Source: INOH, through Pathway Commons. Organism: Homo sapiens.
Genes (1): CS
Small molecules (4): Citric acid; Oxaloacetate; acetyl-CoA; coenzyme A
These relations were computed from reaction records, so a cited paper may support only one of the underlying steps. Where INOH names a whole class, such as kinases, every member is listed, tested or not.

Binary relations derived from the pathway's reactions:
- Oxaloacetate is consumed under control of CS [PMID 9933076, 16006620].
- acetyl-CoA is consumed under control of CS.
- Each of Oxaloacetate, acetyl-CoA is used to produce Citric acid, coenzyme A.
- CS controls production of Citric acid, coenzyme A.
- Oxaloacetate reacts with acetyl-CoA.